microcystin
Homo sapiens, Comparative Toxicogenomics Database, MeSH C078588

Interactions in context:
- SLCO1B1 protein results in increased susceptibility to microcystin analog (PMID 20171238)
- SLCO1B3 protein results in increased susceptibility to microcystin analog (PMID 20171238)
